TPH1 (tryptophan hydroxylase 1)
Homo sapiens, PhosphoSitePlus regulatory sites

Protein type: Amino Acid Metabolism - tryptophan; EC 1.14.16.4; Oxidoreductase
UniProt: P17752

Modified sites with a known effect (1):
- S58 phosphorylation: RKSKRRNsEFEIFVD | function: molecular association, regulation | protein binding: 14-3-3 beta (induced) | note: Interaction with 14-3-3 leads to increase in enzymatic activity of TPH1 and its stabilization. The interaction also inhibits dephosphorylation of TPH1. | PMID 9334190
